Lipid IV(A) biosynthesis in Aeromonas hydrophila subsp. hydrophila (strain ATCC 7966 / DSM 30187 / BCRC 13018 / CCUG 14551 / JCM 1027 / KCTC 2358 / NCIMB 9240 / NCTC 8049)

Class: Glycolipid biosynthesis

Sub-pathway: lipid IV(A) from (3R)-3-hydroxytetradecanoyl-[acyl-carrier-protein] and UDP-N-acetyl-alpha-D-glucosamine
Step 1 of 6: Acyl-[acyl-carrier-protein]--UDP-N-acetylglucosamine O-acyltransferase, gene lpxA (AHA_1185), UniProt A0KHH5, EC 2.3.1.129
  a (3R)-hydroxyacyl-[ACP] + UDP-N-acetyl-alpha-D-glucosamine = a UDP-3-O-[(3R)-3-hydroxyacyl]-N-acetyl-alpha-D-glucosamine + holo-[ACP] [RHEA:67812]
  Location: Cytoplasm
  Evidence for the pathway: by sequence model
Step 2 of 6: UDP-3-O-acyl-N-acetylglucosamine deacetylase, gene lpxC (AHA_3879), UniProt A0KPW7, EC 3.5.1.108
  a UDP-3-O-[(3R)-3-hydroxyacyl]-N-acetyl-alpha-D-glucosamine + H2O = a UDP-3-O-[(3R)-3-hydroxyacyl]-alpha-D-glucosamine + acetate [RHEA:67816]
  Cofactors: Zn(2+)
  Function: Catalyzes the hydrolysis of UDP-3-O-myristoyl-N-acetylglucosamine to form UDP-3-O-myristoylglucosamine and acetate, the committed step in lipid A biosynthesis.
  Evidence for the pathway: by sequence model
Step 4 of 6: UDP-2,3-diacylglucosamine hydrolase, gene lpxH (AHA_2759), UniProt A0KLW6, EC 3.6.1.54
  UDP-2-N,3-O-bis[(3R)-3-hydroxytetradecanoyl]-alpha-D-glucosamine + H2O = 2-N,3-O-bis[(3R)-3-hydroxytetradecanoyl]-alpha-D-glucosaminyl 1-phosphate + UMP + 2 H(+) [RHEA:25213]
  Cofactors: Mn(2+)
  Location: Cell inner membrane; Peripheral membrane protein; Cytoplasmic side
  Function: Hydrolyzes the pyrophosphate bond of UDP-2,3-diacylglucosamine to yield 2,3-diacylglucosamine 1-phosphate (lipid X) and UMP by catalyzing the attack of water at the alpha-P atom. Involved in the biosynthesis of lipid A, a phosphorylated glycolipid that anchors the lipopolysaccharide to the outer membrane of the cell.
  Evidence for the pathway: by sequence model
Step 6 of 6: Tetraacyldisaccharide 4'-kinase, gene lpxK (AHA_2777), UniProt A0KLY1, EC 2.7.1.130
  a lipid A disaccharide + ATP = a lipid IVA + ADP + H(+) [RHEA:67840]
  Function: Transfers the gamma-phosphate of ATP to the 4'-position of a tetraacyldisaccharide 1-phosphate intermediate (termed DS-1-P) to form tetraacyldisaccharide 1,4'-bis-phosphate (lipid IVA).
  Evidence for the pathway: by sequence model
